NAD(+) biosynthesis in Methanolobus tindarius

Class: Cofactor biosynthesis

Sub-pathway: NAD(+) from nicotinamide D-ribonucleotide
Step 1 of 1: Nicotinamide-nucleotide adenylyltransferase, gene ffdC, UniProt Q9UXN8, EC 2.7.7.1
  beta-nicotinamide D-ribonucleotide + ATP + H(+) = diphosphate + NAD(+) [RHEA:21360]
  Location: Cytoplasm
